MNXR156633: EX M03117

Reaction: undecanoate (MNXM13228) [side 1] = undecanoate (MNXM13228) [side 2]
Mass and charge balanced. Transport between compartments.

The same reaction in each source database:
- BiGG EX_M03117_e (EX M03117): Undecylic Acid [model boundary] = Undecylic Acid [extracellular]
- BiGG HMR_0183 (HMR 0183): Undecylic Acid [cytosol] = Undecylic Acid [extracellular]
- VMH HMR_0183: Undecanoic acid [extracellular] => Undecanoic acid [cytosol]
